Possible Homo sapiens genes, matched automatically to the figure's text: SYK, BTK, PLCG2, ICAM1, RAP1A

Caption: Model for P-selectin-mediated activation via a non-conventional signal pathway. In flow, P-selectin on activated endothelial cells or platelets engaged with PSGL-1 on neutrophils to initiate integrin activation signaling via MAPK pathway, which includes signaling components, such as lipid rafts, three SFKs (Hck, Lyn, Fgr), ITAM adaptors (DAP12 and FcRγ), Syk, Btk, PLCγ2, CalDAG-GEFI, Rap 1a-GTP, and talin-1, and requires intracellular Ca2+ release instead of extracellular Ca2+ influx, as shown in previous work (–, , –). Through the MAPK pathway, P-selectin-mediated extending of integrin over entire cell surface has a timescale of minutes. And, integrin expanding via non-MAPK signal firstly ensues from P-selectin/PSGL-1 signaling of sub-seconds and occurs at the ligated PSGL-1 neighborhood. Liquid raft, moesin, actin, and talin-1 were involved in the non-MAPK signaling with a subsecond timescale. Binding of the freshly extended β2 integrin near ligated PSGL-1 to ICAM-1 on endothelial cell or GPIbα on platelet initiates calcium signaling via extracellular Ca2+ influx instead of intracellular Ca2+ release, mediating subsequent extending of integrin over entire cell surface within 1-2 minutes. The calcium signaling via either extracellular Ca2+ influx or intracellular Ca2+ release has a timescale of a few minutes, like the global integrin activation.
Paper: Spatiotemporal characteristics of P-selectin-induced β2 integrin activation of human neutrophils under flow. Xiaoxi Sun, et al. Front Immunol. 2022;13:1023865. PMC9692129, F7
Pathway figure: Spatiotemporal characteristics of P-selectin-induced B2 integrin activation of human neutrophils under flow
